A compound

Properties:
* Formula: C37H64N7O17P3S
* Exact mass: 1003.3292
* Mol weight: 1003.93

Reactions:
* this compound + 2 Ferrocytochrome b5 + Oxygen + 2 H+ <=> (9Z,12Z)-Hexadeca-9,12-dienoyl-CoA + 2 Ferricytochrome b5 + 2 H2O (R11044, EC 1.14.19.6)
* this compound + [Wnt]-L-serine <=> CoA + [Wnt]-O-(9Z)-hexadec-9-enoyl-L-serine (R11201, EC 2.3.1.250)
* Palmitoyl-CoA + 2 Ferrocytochrome b5 + Oxygen + 2 H+ <=> this compound + 2 Ferricytochrome b5 + 2 H2O (R12173, EC 1.14.19.1)

Pathways:
* Biosynthesis of unsaturated fatty acids (map01040)

Classification:
* Lipids > FA  Fatty acyls > FA07 Fatty esters > FA0705 Fatty acyl CoAs

Name of this compound: Palmitoleoyl-CoA
KEGG compound C21072
Also called: (9Z)-Hexadec-9-enoyl-CoA; (9Z)-Hexadecenoyl-CoA; 9Z-Hexadecenoyl-CoA

Cross-references:
* PubChem: 295369334
